Reaction: Benzethonium [side 1] = Benzethonium [side 2]
Mass and charge balanced. Transport between compartments.

The same reaction in each source database:
- ModelSEED: Benzethonium [inside] = Benzethonium [outside]

Names: TrnRxn_cpd30715

Source identifiers: ModelSEED rxn39197
MetaNetX MNXR182801
